HSP receptors
Extracellular HSPs: The Complicated Roles of Extracellular HSPs in Immunity. Stuart K. Calderwood, et al. Front Immunol. 2016;7:159. PMC4842758, F3

HSP receptors. HSP receptors include SREC-I and LOX-1 that mediate (1) endocytosis and, thus, presentation of antigens to APC. Hsp70 can also (2) trigger signaling through the TLR4 pathway in a range of cells. (It is not clear whether HSPs can interact directly with TLRs or whether the primary interactions are through other receptors.) Effects of Hsp70 on TLR4 signaling can be modulated by binding to either Siglec-14 that activates TLR4 signaling or other Siglec family members, such as Siglec-5, that activate the pathway. Hsp90 can also (3) activate wound healing responses, which may play key roles in inflammation, through binding to CD91. Hsp70 triggers (4) phagocytosis, a property that may be important in its immune functions, through currently unknown mechanisms. Gray ovals indicate nuclei.

Possible Homo sapiens genes, matched automatically to the figure's text: HSP90AA1, HSP90B1, TRAP1, HSP90AB1, LRP1, HSPA1A, HSPA4, SCARF1, TLR4, OLR1, TLR1, TLR2, TLR3, TLR5, TLR6, TLR7, TLR8, TLR9, TLR10
